Guanine nucleotide-binding protein G(I)/G(S)/G(O) subunit gamma-13 (gene GNG13, UniProt Q9P2W3, HMDBP08406, locus 16p13.3)

Organism: Homo sapiens
Location: Cell membrane; Lipid-anchor; Cytoplasmic side (Potential)
General function: Involved in signal transducer activity
Specific function: Guanine nucleotide-binding proteins (G proteins) are involved as a modulator or transducer in various transmembrane signaling systems. The beta and gamma chains are required for the GTPase activity, for replacement of GDP by GTP, and for G protein- effector interaction
Domains: G-gamma (PF00631)

Associated metabolites:
Guanosine triphosphate; Guanosine diphosphate; Guanosine monophosphate

Gene Ontology:
Component: cell part; membrane part; extrinsic to membrane; extrinsic to plasma membrane; heterotrimeric g-protein complex
Function: molecular transducer activity; signal transducer activity
Process: signaling; signaling pathway; cell surface receptor linked signaling pathway; g-protein coupled receptor protein signaling pathway

References:
PMID 14702039, PMID 15489334, PMID 15616553, PMID 11157797, PMID 10570481